A KEGG ortholog group

## Reactions catalysed
  GTP + D-Mannose 1-phosphate <=> Diphosphate + GDP-mannose (R00885)

## Pathways
  Fructose and mannose metabolism (map00051)
  Amino sugar and nucleotide sugar metabolism (map00520)
  O-Antigen nucleotide sugar biosynthesis (map00541)
  Metabolic pathways (map01100)
  Biosynthesis of secondary metabolites (map01110)
  Biosynthesis of nucleotide sugars (map01250)

## Modules
  GDP-Man biosynthesis, Fru-6P => GDP-Man (M01000)
  GDP-D-Rha4N biosynthesis, Fru-6P => GDP-D-Rha4N (M01006)
  GDP-Man biosynthesis, Man => GDP-Man (M01015)

## Functional classification
  Enzymes > 2. Transferases > 2.7  Transferring phosphorus-containing groups > 2.7.7  Nucleotidyltransferases > 2.7.7.13  this ortholog

This ortholog is mannose-1-phosphate guanylyltransferase.
KEGG ortholog K00971
Symbol: manC, cpsB
EC: 2.7.7.13

## Genes in model organisms
  Escherichia coli K-12 MG1655: cpsB
  Synechocystis sp. PCC 6803: rfbM

## Cross-references
  COG: COG0662 COG0836
  GO: 0004475

## References
  Wang L and Reeves PR. Organization of Escherichia coli O157 O antigen gene cluster and identification of its specific genes. Infect Immun 66:3545-51 (1998) PMID:9673232
  Sampaio MM et al. Synthesis of GDP-mannose and mannosylglycerate from labeled mannose by genetically engineered Escherichia coli without loss of specific isotopic enrichment. Appl Environ Microbiol 69:233-40 (2003) doi:10.1128/AEM.69.1.233-240.2003
